Ortholog: F-box and WD-40 domain protein 10
KEGG ortholog K10266
Symbol: FBXW10

Functional classification
  KEGG Orthology (KO) > Brite Hierarchies > Protein families: genetic information processing > Ubiquitin system
  Ubiquitin system > Ubiquitin ligases (E3) > Multi subunit type E3 > SCF complex > Target recognizing subunit (F-box)

Genes in model organisms
  Homo sapiens (human): FBXW10, FBXW10B
  Mus musculus (house mouse): Fbxw10
  Rattus norvegicus (rat): Fbxw10
  Danio rerio (zebrafish): fbxw10

References
  Chaturvedi P and Parnaik VK. Lamin A rod domain mutants target heterochromatin protein 1alpha and beta for proteasomal degradation by activation of F-box protein, FBXW10. PLoS One 5:e10620 (2010) doi:10.1371/journal.pone.0010620
